Heterotrimeric GTP-binding protein coupled receptor signaling pathway (through_G_alpha_s,_cholera_toxin,_adenylate_cyclase_and_cAMP) ( GPCR signaling (cholera toxin) ) (part 2 of 13)
Source: INOH, through Pathway Commons. Organism: Homo sapiens.
Pathway Commons derived these pairs by rule from the database's reactions. Any PMIDs belong to those reactions, and may not test the pair. Where INOH names a whole class, such as kinases, every member is listed, tested or not.

Binary relations derived from the pathway's reactions:
- Found in complexes with one another: ADORA2B, FSHB [PMID 14734786].
- Found in complexes with one another: ADORA2B, GAL [PMID 14734786].
- Found in complexes with one another: ADORA2B, GAST [PMID 14734786].
- Found in complexes with one another: ADORA2B, GCG [PMID 14734786].
- Found in complexes with one another: ADORA2B, GDF10 [PMID 14734786].
- Found in complexes with one another: ADORA2B, GDF11 [PMID 14734786].
- Found in complexes with one another: ADORA2B, GDF2 [PMID 14734786].
- Found in complexes with one another: ADORA2B, GDF3 [PMID 14734786].
- Found in complexes with one another: ADORA2B, GDF5 [PMID 14734786].
- Found in complexes with one another: ADORA2B, GDF6 [PMID 14734786].
- Found in complexes with one another: ADORA2B, GDF7 [PMID 14734786].
- Found in complexes with one another: ADORA2B, GDF9 [PMID 14734786].
- Found in complexes with one another: ADORA2B, GDNF [PMID 14734786].
- Found in complexes with one another: ADORA2B, GH1 [PMID 14734786].
- Found in complexes with one another: ADORA2B, GHRH [PMID 14734786].
- Found in complexes with one another: ADORA2B, GIP [PMID 14734786].
- Found in complexes with one another: ADORA2B, GNRH1 [PMID 14734786].
- Found in complexes with one another: ADORA2B, GRP [PMID 14734786].
- Found in complexes with one another: ADORA2B, HBEGF [PMID 14734786].
- Found in complexes with one another: ADORA2B, HGF [PMID 14734786].
- Found in complexes with one another: ADORA2B, IFNA1 [PMID 14734786].
- Found in complexes with one another: ADORA2B, IFNA10 [PMID 14734786].
- Found in complexes with one another: ADORA2B, IFNA13 [PMID 14734786].
- Found in complexes with one another: ADORA2B, IFNA14 [PMID 14734786].
- Found in complexes with one another: ADORA2B, IFNA16 [PMID 14734786].
- Found in complexes with one another: ADORA2B, IFNA17 [PMID 14734786].
- Found in complexes with one another: ADORA2B, IFNA2 [PMID 14734786].
- Found in complexes with one another: ADORA2B, IFNA21 [PMID 14734786].
- Found in complexes with one another: ADORA2B, IFNA4 [PMID 14734786].
- Found in complexes with one another: ADORA2B, IFNA5 [PMID 14734786].
- Found in complexes with one another: ADORA2B, IFNA6 [PMID 14734786].
- Found in complexes with one another: ADORA2B, IFNA7 [PMID 14734786].
- Found in complexes with one another: ADORA2B, IFNA8 [PMID 14734786].
- Found in complexes with one another: ADORA2B, IFNB1 [PMID 14734786].
- Found in complexes with one another: ADORA2B, IFNG [PMID 14734786].
- Found in complexes with one another: ADORA2B, IFNW1 [PMID 14734786].
- Found in complexes with one another: ADORA2B, IGF1 [PMID 14734786].
- Found in complexes with one another: ADORA2B, IGF2 [PMID 14734786].
- Found in complexes with one another: ADORA2B, IHH [PMID 14734786].
- Found in complexes with one another: ADORA2B, IL10 [PMID 14734786].
- Found in complexes with one another: ADORA2B, IL11 [PMID 14734786].
- Found in complexes with one another: ADORA2B, IL12A [PMID 14734786].
- Found in complexes with one another: ADORA2B, IL12B [PMID 14734786].
- Found in complexes with one another: ADORA2B, IL13 [PMID 14734786].
- Found in complexes with one another: ADORA2B, IL15 [PMID 14734786].
- Found in complexes with one another: ADORA2B, IL16 [PMID 14734786].
- Found in complexes with one another: ADORA2B, IL17A [PMID 14734786].
- Found in complexes with one another: ADORA2B, IL18 [PMID 14734786].
- Found in complexes with one another: ADORA2B, IL1A [PMID 14734786].
- Found in complexes with one another: ADORA2B, IL1B [PMID 14734786].
- Found in complexes with one another: ADORA2B, IL3 [PMID 14734786].
- Found in complexes with one another: ADORA2B, IL4 [PMID 14734786].
- Found in complexes with one another: ADORA2B, IL5 [PMID 14734786].
- Found in complexes with one another: ADORA2B, IL6 [PMID 14734786].
- Found in complexes with one another: ADORA2B, IL7 [PMID 14734786].
- Found in complexes with one another: ADORA2B, IL9 [PMID 14734786].
- Found in complexes with one another: ADORA2B, INHA [PMID 14734786].
- Found in complexes with one another: ADORA2B, INHBA [PMID 14734786].
- Found in complexes with one another: ADORA2B, INHBB [PMID 14734786].
- Found in complexes with one another: ADORA2B, INHBC [PMID 14734786].
- Found in complexes with one another: ADORA2B, INHBE [PMID 14734786].
- Found in complexes with one another: ADORA2B, INS [PMID 14734786].
- Found in complexes with one another: ADORA2B, JAG1 [PMID 14734786].
- Found in complexes with one another: ADORA2B, JAG2 [PMID 14734786].
- Found in complexes with one another: ADORA2B, KITLG [PMID 14734786].
- Found in complexes with one another: ADORA2B, KNG1 [PMID 14734786].
- Found in complexes with one another: ADORA2B, LEP [PMID 14734786].
- Found in complexes with one another: ADORA2B, LHB [PMID 14734786].
- Found in complexes with one another: ADORA2B, LIF [PMID 14734786].
- Found in complexes with one another: ADORA2B, LTA [PMID 14734786].
- Found in complexes with one another: ADORA2B, MLN [PMID 14734786].
- Found in complexes with one another: ADORA2B, MSTN [PMID 14734786].
- Found in complexes with one another: ADORA2B, NDP [PMID 14734786].
- Found in complexes with one another: ADORA2B, NGF [PMID 14734786].
- Found in complexes with one another: ADORA2B, NODAL [PMID 14734786].
- Found in complexes with one another: ADORA2B, NPPA [PMID 14734786].
- Found in complexes with one another: ADORA2B, NPY [PMID 14734786].
- Found in complexes with one another: ADORA2B, NRG1 [PMID 14734786].
- Found in complexes with one another: ADORA2B, NRG2 [PMID 14734786].
- Found in complexes with one another: ADORA2B, NRG3 [PMID 14734786].
- Found in complexes with one another: ADORA2B, NRG4 [PMID 14734786].
- Found in complexes with one another: ADORA2B, NTF3 [PMID 14734786].
- Found in complexes with one another: ADORA2B, NTF4 [PMID 14734786].
- Found in complexes with one another: ADORA2B, OXT [PMID 14734786].
- Found in complexes with one another: ADORA2B, PDGFA [PMID 14734786].
- Found in complexes with one another: ADORA2B, PDGFB [PMID 14734786].
- Found in complexes with one another: ADORA2B, POMC [PMID 14734786].
- Found in complexes with one another: ADORA2B, PPY [PMID 14734786].
- Found in complexes with one another: ADORA2B, PRL [PMID 14734786].
- Found in complexes with one another: ADORA2B, PRLH [PMID 14734786].
- Found in complexes with one another: ADORA2B, PYY [PMID 14734786].
- Found in complexes with one another: ADORA2B, SCT [PMID 14734786].
- Found in complexes with one another: ADORA2B, SHH [PMID 14734786].
- Found in complexes with one another: ADORA2B, SST [PMID 14734786].
- Found in complexes with one another: ADORA2B, TAC1 [PMID 14734786].
- Found in complexes with one another: ADORA2B, TAC3 [PMID 14734786].
- Found in complexes with one another: ADORA2B, TGFA [PMID 14734786].
- Found in complexes with one another: ADORA2B, TGFB1 [PMID 14734786].
- Found in complexes with one another: ADORA2B, TGFB2 [PMID 14734786].
- Found in complexes with one another: ADORA2B, TGFB3 [PMID 14734786].
- Found in complexes with one another: ADORA2B, THPO [PMID 14734786].
- Found in complexes with one another: ADORA2B, TNF [PMID 14734786].
- Found in complexes with one another: ADORA2B, TNFSF10 [PMID 14734786].
- Found in complexes with one another: ADORA2B, TRH [PMID 14734786].
- Found in complexes with one another: ADORA2B, TSHB [PMID 14734786].
- Found in complexes with one another: ADORA2B, TXLNA [PMID 14734786].
- Found in complexes with one another: ADORA2B, VEGFA [PMID 14734786].
- Found in complexes with one another: ADORA2B, VEGFB [PMID 14734786].
- Found in complexes with one another: ADORA2B, VEGFC [PMID 14734786].
- Found in complexes with one another: ADORA2B, VEGFD [PMID 14734786].
- Found in complexes with one another: ADORA2B, VIP [PMID 14734786].
- Found in complexes with one another: ADORA2B, WNT1 [PMID 14734786].
- Found in complexes with one another: ADORA2B, WNT10A [PMID 14734786].
- Found in complexes with one another: ADORA2B, WNT10B [PMID 14734786].
- Found in complexes with one another: ADORA2B, WNT11 [PMID 14734786].
- Found in complexes with one another: ADORA2B, WNT16 [PMID 14734786].
- Found in complexes with one another: ADORA2B, WNT2 [PMID 14734786].
- Found in complexes with one another: ADORA2B, WNT2B [PMID 14734786].
- Found in complexes with one another: ADORA2B, WNT3 [PMID 14734786].
- Found in complexes with one another: ADORA2B, WNT3A [PMID 14734786].
- Found in complexes with one another: ADORA2B, WNT4 [PMID 14734786].
- Found in complexes with one another: ADORA2B, WNT5A [PMID 14734786].
- Found in complexes with one another: ADORA2B, WNT5B [PMID 14734786].
- Found in complexes with one another: ADORA2B, WNT6 [PMID 14734786].
- Found in complexes with one another: ADORA2B, WNT7A [PMID 14734786].
- Found in complexes with one another: ADORA2B, WNT7B [PMID 14734786].
- Found in complexes with one another: ADORA2B, WNT8A [PMID 14734786].
- Found in complexes with one another: ADORA2B, WNT8B [PMID 14734786].
- Found in complexes with one another: ADORA2B, WNT9A [PMID 14734786].
- Found in complexes with one another: ADORA2B, WNT9B [PMID 14734786].
- Found in complexes with one another: AGTR1, GNAS, GNB3, GNGT2 [PMID 14734786].
- Found in complexes with one another: AGTR1, GNB5 [PMID 14734786].
- Found in complexes with one another: AGT, AGTR1 [PMID 14734786].
- Found in complexes with one another: AGTR1, AREG [PMID 14734786].
- Found in complexes with one another: AGTR1, AVP [PMID 14734786].
- Found in complexes with one another: AGTR1, BDNF [PMID 14734786].
- Found in complexes with one another: AGTR1, BMP10 [PMID 14734786].
- Found in complexes with one another: AGTR1, BMP15 [PMID 14734786].
- Found in complexes with one another: AGTR1, BMP2 [PMID 14734786].
- Found in complexes with one another: AGTR1, BMP3 [PMID 14734786].
- Found in complexes with one another: AGTR1, BMP4 [PMID 14734786].
- Found in complexes with one another: AGTR1, BMP5 [PMID 14734786].
- Found in complexes with one another: AGTR1, BMP6 [PMID 14734786].
- Found in complexes with one another: AGTR1, BMP7 [PMID 14734786].
- Found in complexes with one another: AGTR1, BMP8B [PMID 14734786].
- Found in complexes with one another: AGTR1, BTC [PMID 14734786].
- Found in complexes with one another: AGTR1, CALCA [PMID 14734786].
- Found in complexes with one another: AGTR1, CALCB [PMID 14734786].
- Found in complexes with one another: AGTR1, CCK [PMID 14734786].
- Found in complexes with one another: AGTR1, CD40LG [PMID 14734786].
- Found in complexes with one another: AGTR1, CD80 [PMID 14734786].
- Found in complexes with one another: AGTR1, CD86 [PMID 14734786].
- Found in complexes with one another: AGTR1, CGA [PMID 14734786].
- Found in complexes with one another: AGTR1, CRH [PMID 14734786].
- Found in complexes with one another: AGTR1, CSF2 [PMID 14734786].
- Found in complexes with one another: AGTR1, CSF3 [PMID 14734786].
- Found in complexes with one another: AGTR1, CXCL8 [PMID 14734786].
- Found in complexes with one another: AGTR1, DBI [PMID 14734786].
- Found in complexes with one another: AGTR1, DHH [PMID 14734786].
- Found in complexes with one another: AGTR1, DLL1 [PMID 14734786].
- Found in complexes with one another: AGTR1, DLL3 [PMID 14734786].
- Found in complexes with one another: AGTR1, DLL4 [PMID 14734786].
- Found in complexes with one another: AGTR1, EDN1 [PMID 14734786].
- Found in complexes with one another: AGTR1, EDN2 [PMID 14734786].
- Found in complexes with one another: AGTR1, EDN3 [PMID 14734786].
- Found in complexes with one another: AGTR1, EGF [PMID 14734786].
- Found in complexes with one another: AGTR1, EPO [PMID 14734786].
- Found in complexes with one another: AGTR1, EREG [PMID 14734786].
- Found in complexes with one another: AGTR1, FASLG [PMID 14734786].
- Found in complexes with one another: AGTR1, FGF1 [PMID 14734786].
- Found in complexes with one another: AGTR1, FGF10 [PMID 14734786].
- Found in complexes with one another: AGTR1, FGF11 [PMID 14734786].
- Found in complexes with one another: AGTR1, FGF13 [PMID 14734786].
- Found in complexes with one another: AGTR1, FGF14 [PMID 14734786].
- Found in complexes with one another: AGTR1, FGF16 [PMID 14734786].
- Found in complexes with one another: AGTR1, FGF17 [PMID 14734786].
- Found in complexes with one another: AGTR1, FGF18 [PMID 14734786].
- Found in complexes with one another: AGTR1, FGF19 [PMID 14734786].
- Found in complexes with one another: AGTR1, FGF2 [PMID 14734786].
- Found in complexes with one another: AGTR1, FGF20 [PMID 14734786].
- Found in complexes with one another: AGTR1, FGF21 [PMID 14734786].
- Found in complexes with one another: AGTR1, FGF22 [PMID 14734786].
- Found in complexes with one another: AGTR1, FGF23 [PMID 14734786].
- Found in complexes with one another: AGTR1, FGF3 [PMID 14734786].
- Found in complexes with one another: AGTR1, FGF4 [PMID 14734786].
- Found in complexes with one another: AGTR1, FGF5 [PMID 14734786].
- Found in complexes with one another: AGTR1, FGF6 [PMID 14734786].
- Found in complexes with one another: AGTR1, FGF7 [PMID 14734786].
- Found in complexes with one another: AGTR1, FGF8 [PMID 14734786].
- Found in complexes with one another: AGTR1, FGF9 [PMID 14734786].
- Found in complexes with one another: AGTR1, FSHB [PMID 14734786].
- Found in complexes with one another: AGTR1, GAL [PMID 14734786].
- Found in complexes with one another: AGTR1, GAST [PMID 14734786].
- Found in complexes with one another: AGTR1, GCG [PMID 14734786].
- Found in complexes with one another: AGTR1, GDF10 [PMID 14734786].
- Found in complexes with one another: AGTR1, GDF11 [PMID 14734786].
- Found in complexes with one another: AGTR1, GDF2 [PMID 14734786].
- Found in complexes with one another: AGTR1, GDF3 [PMID 14734786].
- Found in complexes with one another: AGTR1, GDF5 [PMID 14734786].
- Found in complexes with one another: AGTR1, GDF6 [PMID 14734786].
- Found in complexes with one another: AGTR1, GDF7 [PMID 14734786].
- Found in complexes with one another: AGTR1, GDF9 [PMID 14734786].
- Found in complexes with one another: AGTR1, GDNF [PMID 14734786].
- Found in complexes with one another: AGTR1, GH1 [PMID 14734786].
- Found in complexes with one another: AGTR1, GHRH [PMID 14734786].
- Found in complexes with one another: AGTR1, GIP [PMID 14734786].
- Found in complexes with one another: AGTR1, GNRH1 [PMID 14734786].
- Found in complexes with one another: AGTR1, GRP [PMID 14734786].
- Found in complexes with one another: AGTR1, HBEGF [PMID 14734786].
- Found in complexes with one another: AGTR1, HGF [PMID 14734786].
- Found in complexes with one another: AGTR1, IFNA1 [PMID 14734786].
- Found in complexes with one another: AGTR1, IFNA10 [PMID 14734786].
- Found in complexes with one another: AGTR1, IFNA13 [PMID 14734786].
- Found in complexes with one another: AGTR1, IFNA14 [PMID 14734786].
- Found in complexes with one another: AGTR1, IFNA16 [PMID 14734786].
- Found in complexes with one another: AGTR1, IFNA17 [PMID 14734786].
- Found in complexes with one another: AGTR1, IFNA2 [PMID 14734786].
- Found in complexes with one another: AGTR1, IFNA21 [PMID 14734786].
- Found in complexes with one another: AGTR1, IFNA4 [PMID 14734786].
- Found in complexes with one another: AGTR1, IFNA5 [PMID 14734786].
- Found in complexes with one another: AGTR1, IFNA6 [PMID 14734786].
- Found in complexes with one another: AGTR1, IFNA7 [PMID 14734786].
- Found in complexes with one another: AGTR1, IFNA8 [PMID 14734786].
- Found in complexes with one another: AGTR1, IFNB1 [PMID 14734786].
- Found in complexes with one another: AGTR1, IFNG [PMID 14734786].
- Found in complexes with one another: AGTR1, IFNW1 [PMID 14734786].
- Found in complexes with one another: AGTR1, IGF1 [PMID 14734786].
- Found in complexes with one another: AGTR1, IGF2 [PMID 14734786].
- Found in complexes with one another: AGTR1, IHH [PMID 14734786].
- Found in complexes with one another: AGTR1, IL10 [PMID 14734786].
- Found in complexes with one another: AGTR1, IL11 [PMID 14734786].
- Found in complexes with one another: AGTR1, IL12A [PMID 14734786].
- Found in complexes with one another: AGTR1, IL12B [PMID 14734786].
- Found in complexes with one another: AGTR1, IL13 [PMID 14734786].
- Found in complexes with one another: AGTR1, IL15 [PMID 14734786].
- Found in complexes with one another: AGTR1, IL16 [PMID 14734786].
- Found in complexes with one another: AGTR1, IL17A [PMID 14734786].
- Found in complexes with one another: AGTR1, IL18 [PMID 14734786].
- Found in complexes with one another: AGTR1, IL1A [PMID 14734786].
- Found in complexes with one another: AGTR1, IL1B [PMID 14734786].
- Found in complexes with one another: AGTR1, IL3 [PMID 14734786].
- Found in complexes with one another: AGTR1, IL4 [PMID 14734786].
- Found in complexes with one another: AGTR1, IL5 [PMID 14734786].
- Found in complexes with one another: AGTR1, IL6 [PMID 14734786].
- Found in complexes with one another: AGTR1, IL7 [PMID 14734786].
- Found in complexes with one another: AGTR1, IL9 [PMID 14734786].
- Found in complexes with one another: AGTR1, INHA [PMID 14734786].
- Found in complexes with one another: AGTR1, INHBA [PMID 14734786].
- Found in complexes with one another: AGTR1, INHBB [PMID 14734786].
- Found in complexes with one another: AGTR1, INHBC [PMID 14734786].
- Found in complexes with one another: AGTR1, INHBE [PMID 14734786].
- Found in complexes with one another: AGTR1, INS [PMID 14734786].
- Found in complexes with one another: AGTR1, JAG1 [PMID 14734786].
- Found in complexes with one another: AGTR1, JAG2 [PMID 14734786].
- Found in complexes with one another: AGTR1, KITLG [PMID 14734786].
- Found in complexes with one another: AGTR1, KNG1 [PMID 14734786].
- Found in complexes with one another: AGTR1, LEP [PMID 14734786].
- Found in complexes with one another: AGTR1, LHB [PMID 14734786].
- Found in complexes with one another: AGTR1, LIF [PMID 14734786].
- Found in complexes with one another: AGTR1, LTA [PMID 14734786].
- Found in complexes with one another: AGTR1, MLN [PMID 14734786].
- Found in complexes with one another: AGTR1, MSTN [PMID 14734786].
- Found in complexes with one another: AGTR1, NDP [PMID 14734786].
- Found in complexes with one another: AGTR1, NGF [PMID 14734786].
- Found in complexes with one another: AGTR1, NODAL [PMID 14734786].
- Found in complexes with one another: AGTR1, NPPA [PMID 14734786].
- Found in complexes with one another: AGTR1, NPY [PMID 14734786].
- Found in complexes with one another: AGTR1, NRG1 [PMID 14734786].
- Found in complexes with one another: AGTR1, NRG2 [PMID 14734786].
- Found in complexes with one another: AGTR1, NRG3 [PMID 14734786].
- Found in complexes with one another: AGTR1, NRG4 [PMID 14734786].
- Found in complexes with one another: AGTR1, NTF3 [PMID 14734786].
- Found in complexes with one another: AGTR1, NTF4 [PMID 14734786].
- Found in complexes with one another: AGTR1, OXT [PMID 14734786].
- Found in complexes with one another: AGTR1, PDGFA [PMID 14734786].
- Found in complexes with one another: AGTR1, PDGFB [PMID 14734786].
- Found in complexes with one another: AGTR1, POMC [PMID 14734786].
- Found in complexes with one another: AGTR1, PPY [PMID 14734786].
- Found in complexes with one another: AGTR1, PRL [PMID 14734786].
- Found in complexes with one another: AGTR1, PRLH [PMID 14734786].
- Found in complexes with one another: AGTR1, PYY [PMID 14734786].
- Found in complexes with one another: AGTR1, SCT [PMID 14734786].
- Found in complexes with one another: AGTR1, SHH [PMID 14734786].
- Found in complexes with one another: AGTR1, SST [PMID 14734786].
- Found in complexes with one another: AGTR1, TAC1 [PMID 14734786].
- Found in complexes with one another: AGTR1, TAC3 [PMID 14734786].
- Found in complexes with one another: AGTR1, TGFA [PMID 14734786].
- Found in complexes with one another: AGTR1, TGFB1 [PMID 14734786].
- Found in complexes with one another: AGTR1, TGFB2 [PMID 14734786].
- Found in complexes with one another: AGTR1, TGFB3 [PMID 14734786].
- Found in complexes with one another: AGTR1, THPO [PMID 14734786].
- Found in complexes with one another: AGTR1, TNF [PMID 14734786].
- Found in complexes with one another: AGTR1, TNFSF10 [PMID 14734786].
- Found in complexes with one another: AGTR1, TRH [PMID 14734786].
- Found in complexes with one another: AGTR1, TSHB [PMID 14734786].
- Found in complexes with one another: AGTR1, TXLNA [PMID 14734786].
- Found in complexes with one another: AGTR1, VEGFA [PMID 14734786].
- Found in complexes with one another: AGTR1, VEGFB [PMID 14734786].
- Found in complexes with one another: AGTR1, VEGFC [PMID 14734786].
- Found in complexes with one another: AGTR1, VEGFD [PMID 14734786].
- Found in complexes with one another: AGTR1, VIP [PMID 14734786].
- Found in complexes with one another: AGTR1, WNT1 [PMID 14734786].
- Found in complexes with one another: AGTR1, WNT10A [PMID 14734786].
- Found in complexes with one another: AGTR1, WNT10B [PMID 14734786].
- Found in complexes with one another: AGTR1, WNT11 [PMID 14734786].
- Found in complexes with one another: AGTR1, WNT16 [PMID 14734786].
- Found in complexes with one another: AGTR1, WNT2 [PMID 14734786].
- Found in complexes with one another: AGTR1, WNT2B [PMID 14734786].
- Found in complexes with one another: AGTR1, WNT3 [PMID 14734786].
- Found in complexes with one another: AGTR1, WNT3A [PMID 14734786].
- Found in complexes with one another: AGTR1, WNT4 [PMID 14734786].
- Found in complexes with one another: AGTR1, WNT5A [PMID 14734786].
- Found in complexes with one another: AGTR1, WNT5B [PMID 14734786].
- Found in complexes with one another: AGTR1, WNT6 [PMID 14734786].
- Found in complexes with one another: AGTR1, WNT7A [PMID 14734786].
- Found in complexes with one another: AGTR1, WNT7B [PMID 14734786].
- Found in complexes with one another: AGTR1, WNT8A [PMID 14734786].
- Found in complexes with one another: AGTR1, WNT8B [PMID 14734786].
- Found in complexes with one another: AGTR1, WNT9A [PMID 14734786].
- Found in complexes with one another: AGTR1, WNT9B [PMID 14734786].
- Found in complexes with one another: AGTR2, GNAS, GNB3, GNGT2 [PMID 14734786].
- Found in complexes with one another: AGTR2, GNB5 [PMID 14734786].
- Found in complexes with one another: AGT, AGTR2 [PMID 14734786].
- Found in complexes with one another: AGTR2, AREG [PMID 14734786].
- Found in complexes with one another: AGTR2, AVP [PMID 14734786].
- Found in complexes with one another: AGTR2, BDNF [PMID 14734786].
- Found in complexes with one another: AGTR2, BMP10 [PMID 14734786].
- Found in complexes with one another: AGTR2, BMP15 [PMID 14734786].
- Found in complexes with one another: AGTR2, BMP2 [PMID 14734786].
- Found in complexes with one another: AGTR2, BMP3 [PMID 14734786].
- Found in complexes with one another: AGTR2, BMP4 [PMID 14734786].
- Found in complexes with one another: AGTR2, BMP5 [PMID 14734786].
- Found in complexes with one another: AGTR2, BMP6 [PMID 14734786].
- Found in complexes with one another: AGTR2, BMP7 [PMID 14734786].
- Found in complexes with one another: AGTR2, BMP8B [PMID 14734786].
- Found in complexes with one another: AGTR2, BTC [PMID 14734786].
- Found in complexes with one another: AGTR2, CALCA [PMID 14734786].
- Found in complexes with one another: AGTR2, CALCB [PMID 14734786].
- Found in complexes with one another: AGTR2, CCK [PMID 14734786].
- Found in complexes with one another: AGTR2, CD40LG [PMID 14734786].
- Found in complexes with one another: AGTR2, CD80 [PMID 14734786].
- Found in complexes with one another: AGTR2, CD86 [PMID 14734786].
- Found in complexes with one another: AGTR2, CGA [PMID 14734786].
- Found in complexes with one another: AGTR2, CRH [PMID 14734786].
- Found in complexes with one another: AGTR2, CSF2 [PMID 14734786].
- Found in complexes with one another: AGTR2, CSF3 [PMID 14734786].
- Found in complexes with one another: AGTR2, CXCL8 [PMID 14734786].
- Found in complexes with one another: AGTR2, DBI [PMID 14734786].
- Found in complexes with one another: AGTR2, DHH [PMID 14734786].
- Found in complexes with one another: AGTR2, DLL1 [PMID 14734786].
- Found in complexes with one another: AGTR2, DLL3 [PMID 14734786].
- Found in complexes with one another: AGTR2, DLL4 [PMID 14734786].
- Found in complexes with one another: AGTR2, EDN1 [PMID 14734786].
- Found in complexes with one another: AGTR2, EDN2 [PMID 14734786].
- Found in complexes with one another: AGTR2, EDN3 [PMID 14734786].
- Found in complexes with one another: AGTR2, EGF [PMID 14734786].
- Found in complexes with one another: AGTR2, EPO [PMID 14734786].
- Found in complexes with one another: AGTR2, EREG [PMID 14734786].
- Found in complexes with one another: AGTR2, FASLG [PMID 14734786].
- Found in complexes with one another: AGTR2, FGF1 [PMID 14734786].
- Found in complexes with one another: AGTR2, FGF10 [PMID 14734786].
- Found in complexes with one another: AGTR2, FGF11 [PMID 14734786].
- Found in complexes with one another: AGTR2, FGF13 [PMID 14734786].
- Found in complexes with one another: AGTR2, FGF14 [PMID 14734786].
- Found in complexes with one another: AGTR2, FGF16 [PMID 14734786].
- Found in complexes with one another: AGTR2, FGF17 [PMID 14734786].
- Found in complexes with one another: AGTR2, FGF18 [PMID 14734786].
- Found in complexes with one another: AGTR2, FGF19 [PMID 14734786].
- Found in complexes with one another: AGTR2, FGF2 [PMID 14734786].
- Found in complexes with one another: AGTR2, FGF20 [PMID 14734786].
- Found in complexes with one another: AGTR2, FGF21 [PMID 14734786].
- Found in complexes with one another: AGTR2, FGF22 [PMID 14734786].
- Found in complexes with one another: AGTR2, FGF23 [PMID 14734786].
- Found in complexes with one another: AGTR2, FGF3 [PMID 14734786].
- Found in complexes with one another: AGTR2, FGF4 [PMID 14734786].
- Found in complexes with one another: AGTR2, FGF5 [PMID 14734786].
- Found in complexes with one another: AGTR2, FGF6 [PMID 14734786].
- Found in complexes with one another: AGTR2, FGF7 [PMID 14734786].
- Found in complexes with one another: AGTR2, FGF8 [PMID 14734786].
- Found in complexes with one another: AGTR2, FGF9 [PMID 14734786].
- Found in complexes with one another: AGTR2, FSHB [PMID 14734786].
- Found in complexes with one another: AGTR2, GAL [PMID 14734786].
- Found in complexes with one another: AGTR2, GAST [PMID 14734786].
- Found in complexes with one another: AGTR2, GCG [PMID 14734786].
- Found in complexes with one another: AGTR2, GDF10 [PMID 14734786].
- Found in complexes with one another: AGTR2, GDF11 [PMID 14734786].
- Found in complexes with one another: AGTR2, GDF2 [PMID 14734786].
- Found in complexes with one another: AGTR2, GDF3 [PMID 14734786].
- Found in complexes with one another: AGTR2, GDF5 [PMID 14734786].
- Found in complexes with one another: AGTR2, GDF6 [PMID 14734786].
- Found in complexes with one another: AGTR2, GDF7 [PMID 14734786].
- Found in complexes with one another: AGTR2, GDF9 [PMID 14734786].
- Found in complexes with one another: AGTR2, GDNF [PMID 14734786].
- Found in complexes with one another: AGTR2, GH1 [PMID 14734786].
- Found in complexes with one another: AGTR2, GHRH [PMID 14734786].
- Found in complexes with one another: AGTR2, GIP [PMID 14734786].
- Found in complexes with one another: AGTR2, GNRH1 [PMID 14734786].
- Found in complexes with one another: AGTR2, GRP [PMID 14734786].
- Found in complexes with one another: AGTR2, HBEGF [PMID 14734786].
- Found in complexes with one another: AGTR2, HGF [PMID 14734786].
- Found in complexes with one another: AGTR2, IFNA1 [PMID 14734786].
- Found in complexes with one another: AGTR2, IFNA10 [PMID 14734786].
- Found in complexes with one another: AGTR2, IFNA13 [PMID 14734786].
- Found in complexes with one another: AGTR2, IFNA14 [PMID 14734786].
- Found in complexes with one another: AGTR2, IFNA16 [PMID 14734786].
- Found in complexes with one another: AGTR2, IFNA17 [PMID 14734786].
- Found in complexes with one another: AGTR2, IFNA2 [PMID 14734786].
- Found in complexes with one another: AGTR2, IFNA21 [PMID 14734786].
- Found in complexes with one another: AGTR2, IFNA4 [PMID 14734786].
- Found in complexes with one another: AGTR2, IFNA5 [PMID 14734786].
- Found in complexes with one another: AGTR2, IFNA6 [PMID 14734786].
- Found in complexes with one another: AGTR2, IFNA7 [PMID 14734786].
- Found in complexes with one another: AGTR2, IFNA8 [PMID 14734786].
- Found in complexes with one another: AGTR2, IFNB1 [PMID 14734786].
- Found in complexes with one another: AGTR2, IFNG [PMID 14734786].
- Found in complexes with one another: AGTR2, IFNW1 [PMID 14734786].
- Found in complexes with one another: AGTR2, IGF1 [PMID 14734786].
- Found in complexes with one another: AGTR2, IGF2 [PMID 14734786].
- Found in complexes with one another: AGTR2, IHH [PMID 14734786].
- Found in complexes with one another: AGTR2, IL10 [PMID 14734786].
- Found in complexes with one another: AGTR2, IL11 [PMID 14734786].
- Found in complexes with one another: AGTR2, IL12A [PMID 14734786].
- Found in complexes with one another: AGTR2, IL12B [PMID 14734786].
- Found in complexes with one another: AGTR2, IL13 [PMID 14734786].
- Found in complexes with one another: AGTR2, IL15 [PMID 14734786].
- Found in complexes with one another: AGTR2, IL16 [PMID 14734786].
- Found in complexes with one another: AGTR2, IL17A [PMID 14734786].
- Found in complexes with one another: AGTR2, IL18 [PMID 14734786].
- Found in complexes with one another: AGTR2, IL1A [PMID 14734786].
- Found in complexes with one another: AGTR2, IL1B [PMID 14734786].
- Found in complexes with one another: AGTR2, IL3 [PMID 14734786].
- Found in complexes with one another: AGTR2, IL4 [PMID 14734786].
- Found in complexes with one another: AGTR2, IL5 [PMID 14734786].
- Found in complexes with one another: AGTR2, IL6 [PMID 14734786].
- Found in complexes with one another: AGTR2, IL7 [PMID 14734786].
- Found in complexes with one another: AGTR2, IL9 [PMID 14734786].
- Found in complexes with one another: AGTR2, INHA [PMID 14734786].
- Found in complexes with one another: AGTR2, INHBA [PMID 14734786].
- Found in complexes with one another: AGTR2, INHBB [PMID 14734786].
- Found in complexes with one another: AGTR2, INHBC [PMID 14734786].
- Found in complexes with one another: AGTR2, INHBE [PMID 14734786].
- Found in complexes with one another: AGTR2, INS [PMID 14734786].
- Found in complexes with one another: AGTR2, JAG1 [PMID 14734786].
- Found in complexes with one another: AGTR2, JAG2 [PMID 14734786].
- Found in complexes with one another: AGTR2, KITLG [PMID 14734786].
- Found in complexes with one another: AGTR2, KNG1 [PMID 14734786].
- Found in complexes with one another: AGTR2, LEP [PMID 14734786].